Armodafinil (USAN/INN)
KEGG drug D03215
Also called: Nuvigil (TN)

Properties
* Formula: C15H15NO2S
* Exact mass: 273.0824
* Mol weight: 273.35

Efficacy
* Stimulant (central)

Diseases
* Narcolepsy

Targets
* SLC6A3 (DAT1)

Pathways of the targets
* Dopaminergic synapse (hsa04728)

Metabolism
* Enzyme: CYP3A4, CYP3A5

Class
* Neuropsychiatric agent
* DG01971  Agents for narcolepsy
* Metabolizing enzyme substrate
* DG01633  CYP3A/CYP3A4 substrate
* DG02913  CYP3A4 substrate
* DG02925  CYP3A5 substrate

Products
* ARMODAFINIL (Aurobindo Pharma Limited), ARMODAFINIL (Bryant Ranch Prepack), ARMODAFINIL (Bryant Ranch Prepack), ARMODAFINIL (DirectRx), ARMODAFINIL (Direct_Rx), ARMODAFINIL (Mylan Pharmaceuticals), ARMODAFINIL (Natco Pharma USA LLC), ARMODAFINIL (Preferred Pharmaceuticals), ARMODAFINIL (Preferred Pharmaceuticals), ARMODAFINIL (Quality Care Products LLC), ARMODAFINIL (Sandoz), ARMODAFINIL (Teva Pharmaceuticals USA), ARMODAFINIL (direct rx)

Classification
* Anatomical Therapeutic Chemical (ATC) classification > N NERVOUS SYSTEM > N06 PSYCHOANALEPTICS > N06B PSYCHOSTIMULANTS, AGENTS USED FOR ADHD AND NOOTROPICS > N06BA Centrally acting sympathomimetics > N06BA13 Armodafinil
* USP drug classification > Sleep Disorder Agents > Wakefulness Promoting Agents > Armodafinil
* Drug groups > Neuropsychiatric agent > DG01971  Agents for narcolepsy
* Drug groups > Metabolizing enzyme substrate > DG01633  CYP3A/CYP3A4 substrate > DG02913  CYP3A4 substrate
* Drug groups > Metabolizing enzyme substrate > DG02925  CYP3A5 substrate
* Target-based classification of drugs > Transporters > Solute carrier family > SLC6 > SLC6A3 (DAT1)
* Drug metabolizing enzymes and transporters [br08309.html] > Drug metabolizing enzymes

Comment
* See Modafinil
* ATC code: N06BA13
* Product: D03215<US>

Cross-references
* CAS: 112111-43-0
* PubChem: 17397368
* ChEBI: 77590
* LigandBox: D03215
* NIKKAJI: J2.578.922I
